2,2'-dihydroxychalcone
Homo sapiens, Comparative Toxicogenomics Database, MeSH C552398

2,2'-dihydroxychalcone results in increased expression of protein:
- CYP1A1 (PMID 33263770)

Interactions in context:
- [2,2'-dihydroxychalcone binds to and results in increased activity of AHR protein] which results in increased expression of CYP1A1 mRNA (PMID 33263770)
- [2,2'-dihydroxychalcone binds to and results in increased activity of AHR protein] which results in increased expression of CYP1B1 mRNA (PMID 33263770)
- [2,2'-dihydroxychalcone binds to and results in increased activity of AHR protein] which results in increased expression of UGT1A1 mRNA (PMID 33263770)
